TRNA modification in Cupriavidus pinatubonensis (strain JMP 134 / LMG 1197) (Cupriavidus necator (strain JMP 134))

Class: tRNA modification

Member: tRNA-cytidine(32) 2-sulfurtransferase, gene ttcA (Reut_A0227), UniProt Q476S4, EC 2.8.1.-
  cytidine(32) in tRNA + S-sulfanyl-L-cysteinyl-[cysteine desulfurase] + AH2 + ATP => 2-thiocytidine(32) in tRNA + L-cysteinyl-[cysteine desulfurase] + A + AMP + diphosphate + H(+) [RHEA:57048]
  Cofactors: Mg(2+), [4Fe-4S] cluster
  Location: Cytoplasm
  Evidence for the pathway: by sequence model
